Automatic matches of the figure's words to Homo sapiens gene names (unchecked): TOPBP1, MDC1, ATRIP, ATR

Caption: TopBP1 interactions. TopBP1 contains 8 BRCT domains through which it binds different DDR components, and one AAD through which it interacts with ATR kinase. After DNA damage, MDC1 is recruited to the damage site. It binds γH2AX at serine 139 and helps in the recruitment of MRN complex. It also binds the 5th BRCT domain of TopBP1, which is recruited to this DNA damage site by interaction with MRN and Rad9. ATR is recruited to the RPA‐coated ssDNA, but it is not enough to be activated. TopBP1 interacts with ATR through its ADD domain helping ATR activation in a ATRIP dependent manner., This is how TopBP1 participates in the activation of ATR‐Chk1 pathway as a response to DNA damage., Interestingly, it was shown that 53BP1 can bind TopBP1 along with Rad9, and cooperate in the activation of ATR to control G1/S checkpoint
Paper: DNA damage response proteins in canine cancer as potential research targets in comparative oncology. Beatriz Hernández‐Suárez, et al. Vet Comp Oncol. 2022 Jun;20(2):347-361. PMC9304296, F4
Pathway figure: DNA damage response proteins in canine cancer as potential research targets in comparative oncology
